Mannan-binding lectin serine peptidase 1 (C4/C2 activating component of Ra-reactive factor) (gene MASP1, UniProt Q08DW4, BMDBP00823)

Organism: Bos taurus
Type: enzyme
General function: Involved in calcium ion binding

Associated metabolites:
Sucrose